Reaction: NADH + H+ + 3-Oxo-5beta-cholanate <-> NAD+ + 3beta-Hydroxy-5beta-cholanate (SABIO-RK)

Equus caballus: alcohol dehydrogenase (EC 1.1.1.1), P00328. Source: Specificity of human alcohol dehydrogenase 1C*2 (gamma2gamma2) for steroids and simulation of the uncompetitive inhibition of ethanol metabolism (PMID 12604203).
  NADH + 3-Oxo-5beta-cholanate + H+ => NAD+ + 3beta-Hydroxy-5beta-cholanate; tissue liver; rate law Michaelis-Menten; recombinant; pH 7.3, 30 °C; Km(3-Oxo-5beta-cholanate) 8e-06 M, concentration(NADH) 0.0002 M, kcat/Km(3-Oxo-5beta-cholanate) 1e+05 M^-1 s^-1, kcat 0.81 s^-1
Homo sapiens: alcohol dehydrogenase (EC 1.1.1.1), ADH1C (P00326). Source: Specificity of human alcohol dehydrogenase 1C*2 (gamma2gamma2) for steroids and simulation of the uncompetitive inhibition of ethanol metabolism (PMID 12604203).
  H+ + 3-Oxo-5beta-cholanate + NADH => 3beta-Hydroxy-5beta-cholanate + NAD+; tissue liver; rate law Michaelis-Menten; recombinant; pH 7.3, 37 °C; kcat 0.12 s^-1, concentration(NADH) 0.00015 M, kcat/Km(3-Oxo-5beta-cholanate) 500 M^-1 s^-1, Km(3-Oxo-5beta-cholanate) 0.00025 M